Relations of Homo sapiens SLC16A8 in Comparative Toxicogenomics Database, through Pathway Commons
This database curates links between chemicals and genes. Its gene-to-gene pairs are inferred by rule, often only because both genes are linked to the same chemical, so the cited papers may not show a direct effect.

SLC16A8 has its expression controlled by NOG [PMID 27188386]; PPARA [PMID 19710929].
SLC16A8 is affected by Resveratrol [PMID 23557933]; aflatoxin B1 [PMID 30157460]; atrazine [PMID 22378314]; benzo[a]pyrene [PMID 27901495]; cisplatin [PMID 27392435]; dorsomorphin [PMID 27188386]; pirinixic acid [PMID 19710929]; valproic acid [PMID 29154799]; vorinostat [PMID 27188386].